TGFBR1+BMPR2
Organism: Homo sapiens

Ligands in cell-cell communication lists:
- GDF9 (Growth/differentiation factor 9): listed by CellPhoneDB v5, ICELLNET v2; Signaling by Growth differentiation factor; ligand-receptor; Cytokine: TGF; PMID 12135884, 1468485